Kinase or kinase group: TNK2 (tyrosine kinase non receptor 2)
Species: Homo sapiens
Database: Phospho.ELM

Substrates and sites (1):
- TNK2 (tyrosine kinase non receptor 2): Y284 MRALPQNDDHYVMQEHRKVPF; PMID 14506255, 16472662
